MNXR184587: protein-N(pi)-phosphohistidine--lactose phosphotransferase

Reaction: alpha-lactose (MNXM1104434) [side 1] + H(+) (MNXM1) [side 2] + N(pros)-phospho-L-histidine residue (MNXM726468) [side 2] = lactose 6-phosphate (MNXM1106813) [side 2] + Protein-Histidines (MNXM680853) [side 2]
Mass and charge balanced. Transport between compartments.
EC numbers: 2.7.1.207 (protein-N(pi)-phosphohistidine--lactose phosphotransferase)

The same reaction in each source database:
- ModelSEED rxn42399: LACT [outside] + PTSH-PHOSPHORYLATED [inside] = Lactose-6-phosphate [inside] + Protein-Histidines [inside]
